Curated model of A. baumannii AYE (BioModels MODEL2406250007): Fatty acid metabolism       (heptadecenoic acid; c17:1)
Organism: Acinetobacter baumannii AYE
1 reaction and 24 genes.

1. HEPEDECACID
   ATP + 8 CoA + 7 FAD + Heptadecenoic acid + 7 NAD+ → 7 Acetyl-CoA + AMP + 7 FADH2 + 7 NADH + Propanoyl-CoA + Diphosphate  (cytosol)
   Genes: ((ABAYE_RS13165 or ABAYE_RS18250) and ABAYE_RS06170 and (ABAYE_RS02695 or ABAYE_RS06455 or ABAYE_RS13170) and (ABAYE_RS07455 or ABAYE_RS12385 or ABAYE_RS17245) and (ABAYE_RS02955 or ABAYE_RS05085 or ABAYE_RS10550 or ABAYE_RS11580 or ABAYE_RS11650 or ABAYE_RS11685 or ABAYE_RS11945 or ABAYE_RS11950 or ABAYE_RS13155 or ABAYE_RS14225 or ABAYE_RS15890 or ABAYE_RS17245 or ABAYE_RS18685 or ABAYE_RS18690) and ABAYE_RS15425 and ABAYE_RS17250) or (ABAYE_RS15425 and (ABAYE_RS12385 or ABAYE_RS07455 or ABAYE_RS17245) and ABAYE_RS06170 and (ABAYE_RS13165 or ABAYE_RS18250) and (ABAYE_RS06455 or ABAYE_RS02695 or ABAYE_RS13170) and (ABAYE_RS18685 or ABAYE_RS15890 or ABAYE_RS13155 or ABAYE_RS11945 or ABAYE_RS11650 or ABAYE_RS10550 or ABAYE_RS02955 or ABAYE_RS05085 or ABAYE_RS11580 or ABAYE_RS11685 or ABAYE_RS11950 or ABAYE_RS14225 or ABAYE_RS17245 or ABAYE_RS18690) and ABAYE_RS17250)

Genes: ABAYE_RS13165, ABAYE_RS18250, ABAYE_RS06170, ABAYE_RS02695, ABAYE_RS06455, ABAYE_RS13170, ABAYE_RS07455, ABAYE_RS12385, ABAYE_RS17245, ABAYE_RS02955, ABAYE_RS05085, ABAYE_RS10550, ABAYE_RS11580, ABAYE_RS11650, ABAYE_RS11685, ABAYE_RS11945, ABAYE_RS11950, ABAYE_RS13155, ABAYE_RS14225, ABAYE_RS15890, ABAYE_RS18685, ABAYE_RS18690, ABAYE_RS15425, ABAYE_RS17250